2-(4-(2-methylpyridin-4-yl)phenyl)-N-(4-(pyridin-3-yl)phenyl)acetamide
Homo sapiens, Comparative Toxicogenomics Database, MeSH C579131

Effects on cell and tissue processes:
- 2-(4-(2-methylpyridin-4-yl)phenyl)-N-(4-(pyridin-3-yl)phenyl)acetamide results in increased positive regulation of cardiac muscle cell differentiation, in Induced Pluripotent Stem Cells, Cells, Cultured (PMID 32112805)
